# (Gal)5 (GlcNAc)7 (Man)3
KEGG glycan G03778

## Properties
* Mass: 2737.5
* Composition: (Gal)5 (GlcNAc)7 (Man)3

## Cross-references
* CCSD
* GlyTouCan: G17207FU
* JCGGDB: JCGG-STR010446
